CBLL1
Type: protein
Organism: Homo sapiens
Identifier: Q75N03
Protein name: E3 ubiquitin-protein ligase Hakai

Curated causal relations that act on it:
HSP90AA1 (Heat shock protein HSP 90-alpha) up-regulates the quantity of CBLL1 by binding.
  Evidence (PMID 31952268; Homo sapiens, HEK-293 cell): By immunoprecipitation, we present evidence that Hakai interacts with Hsp90 chaperone complex in several epithelial cells and demonstrate that is a novel Hsp90 client protein. Interestingly, by overexpressing and knocking-down experiments with Hakai, we identified Annexin A2 as a Hakai-regulated protein. Interestingly, geldanamycin-induced Hakai degradation is accompanied by an increased expression of E-cadherin and Annexin A2. Hsp90 participates in the correct folding of its client proteins, allowing them to maintain their stability and activity.

HSP90AB1 (Heat shock protein HSP 90-beta) up-regulates the quantity of CBLL1 by binding.
  Evidence (PMID 31952268; Homo sapiens, HEK-293 cell): By immunoprecipitation, we present evidence that Hakai interacts with Hsp90 chaperone complex in several epithelial cells and demonstrate that is a novel Hsp90 client protein. Interestingly, by overexpressing and knocking-down experiments with Hakai, we identified Annexin A2 as a Hakai-regulated protein. Interestingly, geldanamycin-induced Hakai degradation is accompanied by an increased expression of E-cadherin and Annexin A2. Hsp90 participates in the correct folding of its client proteins, allowing them to maintain their stability and activity.

Ub:E2 (complex: E2 conjugating enzyme, Ubiquitin) up-regulates the activity of CBLL1 by ubiquitination.
  Evidence (PMID 34199813; Homo sapiens): The ubiquitination process is mediated sequentially by three classes of enzymes consisting of a Ub-activating enzyme E1, a Ub-conjugating enzyme E2, and a Ub ligase E3. Ub is first activated by E1 in an adenosine 5′-triphosphate (ATP)-dependent manner t